# Nitrogen cycle
KEGG reference pathway map01310
Class: Pathway map

This map is essentially the same as map00910 Nitrogen metabolism, but an emphasis here is how chemical compounds are transformed as a biogeochemical cycle and how different microorganisms are involved in specific transformation processes represented by KEGG module M numbers. They include: nitrogen fixation of converting atmospheric nitrogen to ammonia by diazotrophs, such as Rhizobium and Klebsiella, nitrification or oxidation of ammonia to nitrite and nitrate by denitrifying bacteria, such as Nitrosospira, denitrification or reduction of nitrate ultimately to molecular nitrogen by denitrifying bacteria, such as Pseudomonas, dissimilatory nitrate reduction from nitrate to ammonia by many bacteria including Enterobacteria, and annamox or anaerobic ammonium oxidation for conversion of nitrite and ammonium ion directly to molecular nitrogen by certain Planctomycetota. In the nitrogen cycle, eukaryotes are involved only in the energy-consuming assimilatory nitrate reduction. More details of organism groups responsible for each transformation step can be viewed from Taxonomy mapping.

Nitrogen cycle (module M01069):
1) Nitrogen => Ammonia. Reaction R05185: 16 ATP + Nitrogen + 8 Reduced ferredoxin + 8 H+ + 16 H2O <=> 16 Orthophosphate + 16 ADP + 8 Oxidized ferredoxin + 2 Ammonia + Hydrogen [EC 1.18.6.1]. Catalysed by nitrogenase delta subunit (anfG, K00531); nitrogenase molybdenum-iron protein alpha chain (nifD, K02586); nitrogenase iron protein NifH (nifH, K02588); nitrogenase molybdenum-iron protein beta chain (nifK, K02591). Alternatively: Reaction R12084: 12 Reduced ferredoxin + 12 H+ + Nitrogen + 40 ATP + 40 H2O <=> 12 Oxidized ferredoxin + 3 Hydrogen + 2 Ammonia + 40 ADP + 40 Orthophosphate [EC 1.18.6.2]. Catalysed by vanadium-dependent nitrogenase alpha chain (vnfD, K22896); vanadium-dependent nitrogenase beta chain (vnfK, K22897); vanadium nitrogenase delta subunit (vnfG, K22898); vanadium nitrogenase iron protein (vnfH, K22899).
2) Ammonia => Hydroxylamine. Reaction R00148: Ammonia + Oxygen + Ubiquinol <=> Hydroxylamine + H2O + Ubiquinone [EC 1.14.99.39]. Catalysed by methane/ammonia monooxygenase subunit B (pmoB-amoB, K10945); methane/ammonia monooxygenase subunit C (pmoC-amoC, K10946); ammonia monooxygenase subunit A (amoA, K28504).
3) Hydroxylamine => Nitrite. Reaction R10164: Hydroxylamine + H2O + 4 Ferricytochrome c <=> Nitrite + 4 Ferrocytochrome c + 5 H+ [EC 1.7.2.6]. Catalysed by hydroxylamine dehydrogenase (hao, K10535).
4) Nitrite => Nitric oxide. Reaction R00783: Nitric oxide + H2O + Ferricytochrome c <=> Nitrite + Ferrocytochrome c + H+ [EC 1.7.2.1]. Catalysed by nitrite reductase (NO-forming) (nirK, K00368); nitrite reductase (NO-forming) / hydroxylamine reductase (nirS, K15864). Alternatively: Reaction R00785: Nitric oxide + H2O + Oxidized azurin <=> Nitrite + Reduced azurin + H+ [EC 1.7.2.1]. Catalysed by nitrite reductase (NO-forming) (nirK, K00368); nitrite reductase (NO-forming) / hydroxylamine reductase (nirS, K15864).
5) Nitric oxide => Nitrous oxide. Reaction R00294: 2 Nitric oxide + 2 Ferrocytochrome c + 2 H+ <=> Nitrous oxide + 2 Ferricytochrome c + H2O [EC 1.7.2.5]. Catalysed by nitric oxide reductase subunit C (norC, K02305); nitric oxide reductase subunit B (norB, K04561).
6) Nitrous oxide => Nitrogen. Reaction R02804: Nitrogen + 2 Ferricytochrome c + H2O <=> Nitrous oxide + 2 Ferrocytochrome c + 2 H+ [EC 1.7.2.4]. Catalysed by nitrous-oxide reductase (nosZ, K00376).
7) From the product of step 4: Nitric oxide + Ammonia => Hydrazine. Reaction R09799: Nitric oxide + Ammonia + 3 Ferrocytochrome c <=> Hydrazine + H2O + 3 Ferricytochrome c [EC 1.7.2.7]. Catalysed by hydrazine synthase subunit (K20932); hydrazine synthase subunit (K20933); hydrazine synthase subunit (K20934).
8) Hydrazine => Nitrogen. Reaction R07174: Hydrazine + 4 Ferricytochrome c <=> Nitrogen + 4 Ferrocytochrome c [EC 1.7.2.8]. Catalysed by hydrazine dehydrogenase (hdh, K20935).

Denitrification, nitrate => nitrogen (module M00529):
1) Nitrate => Nitrite. Reaction R00798: Nitrite + Acceptor + H2O <=> Nitrate + Reduced acceptor [EC 1.7.99.-]. Catalysed by assimilatory nitrate reductase electron transfer subunit (nasB, K00360); nitrate reductase / nitrite oxidoreductase, alpha subunit (narG, narZ, K00370); nitrate reductase / nitrite oxidoreductase, beta subunit (narH, narY, K00371); assimilatory nitrate reductase catalytic subunit (nasC, nasA, K00372); nitrate reductase gamma subunit (narI, narV, K00374); nitrate reductase (cytochrome) (napA, K02567); nitrate reductase (cytochrome), electron transfer subunit (napB, K02568).
* Alternative to step 1: Nitrate => Nitrite. Reaction R03071: 2 Ferrocytochrome + Nitrate <=> 2 Ferricytochrome + Nitrite + H2O [EC 1.9.6.1]. Catalysed by nitrate reductase (cytochrome) (napA, K02567).
2) Nitrite => Nitric oxide. Reaction R00783 (nirK, nirS), as in step 4 of module M01069. Alternatively: Reaction R00785 (nirK, nirS), as in step 4 of module M01069.
3) Nitric oxide => Nitrous oxide. Reaction R00294 (norC, norB), as in step 5 of module M01069.
4) Nitrous oxide => Nitrogen. Reaction R02804 (nosZ), as in step 6 of module M01069.

Assimilatory nitrate reduction, nitrate => ammonia (module M00531):
1) Nitrate => Nitrite. Reaction R00791: Nitrite + H2O + 2 Oxidized ferredoxin <=> Nitrate + 2 Reduced ferredoxin [EC 1.7.7.2]. Catalysed by ferredoxin-nitrate reductase (narB, K00367). Alternatively: Reaction R00794: Nitrite + NAD+ + H2O <=> Nitrate + NADH + H+ [EC 1.7.1.1, 1.7.1.2]. Catalysed by nitrate reductase (NAD(P)H) (NR, K10534). Alternatively: Reaction R00796: Nitrite + NADP+ + H2O <=> Nitrate + NADPH + H+ [EC 1.7.1.2, 1.7.1.3]. Catalysed by nitrate reductase (NAD(P)H) (NR, K10534). Alternatively: Reaction R00798 (nasB, narG, narH, nasC, narI, napA, napB), as in step 1 of module M00529.
2) Nitrite => Ammonia. Reaction R00790: Ammonia + 2 H2O + 6 Oxidized ferredoxin <=> Nitrite + 6 Reduced ferredoxin + 6 H+ [EC 1.7.7.1]. Catalysed by ferredoxin-nitrite reductase (nirA, K00366). Alternatively: Reaction R00787: Ammonia + 3 NAD+ + 2 H2O <=> Nitrite + 3 NADH + 3 H+ [EC 1.7.1.15, 1.7.1.4]. Catalysed by nitrite reductase [NAD(P)H] (nasB, K00361); nitrite reductase (NADH) large subunit (nirB, K00362); nitrite reductase (NADH) small subunit (nirD, K00363); nitrite reductase (NAD(P)H) (NIT-6, K17877); nitrite reductase [NAD(P)H] small subunit (nasE, K26138); nitrite reductase [NAD(P)H] large subunit (nasD, nasB, K26139). Alternatively: Reaction R00789: Ammonia + 3 NADP+ + 2 H2O <=> Nitrite + 3 NADPH + 3 H+ [EC 1.7.1.4]. Catalysed by nitrite reductase [NAD(P)H] (nasB, K00361); nitrite reductase (NAD(P)H) (NIT-6, K17877); nitrite reductase [NAD(P)H] small subunit (nasE, K26138); nitrite reductase [NAD(P)H] large subunit (nasD, nasB, K26139).

Dissimilatory nitrate reduction, nitrate => ammonia (module M00530):
1) Nitrate => Nitrite. Reaction R00798 (nasB, narG, narH, nasC, narI, napA, napB), as in step 1 of module M00529. Alternatively: Reaction R09497: Nitrate + Hydroquinone <=> Nitrite + Quinone + H2O [EC 1.7.5.1]. Catalysed by nitrate reductase / nitrite oxidoreductase, alpha subunit (narG, narZ, K00370); nitrate reductase / nitrite oxidoreductase, beta subunit (narH, narY, K00371); nitrate reductase gamma subunit (narI, narV, K00374). Alternatively: Reaction R03071 (napA), as in the alternative to step 1 of module M00529.
2) Nitrite => Ammonia. Reaction R00787 (nasB, nirB, nirD, NIT-6, nasE, nasD), as in step 2 of module M00531. Alternatively: Reaction R05712: Ammonia + 2 H2O + 6 Ferricytochrome c <=> Nitrite + 6 Ferrocytochrome c + 6 H+ [EC 1.7.2.2]. Catalysed by nitrite reductase (cytochrome c-552) (nrfA, K03385); cytochrome c nitrite reductase small subunit (nrfH, K15876).

Other compounds on the map:
* Amino acid (C00045)

Modules:
* Nitrification, ammonia => nitrite (M00528)
* Denitrification, nitrate => nitrogen (M00529)
* Assimilatory nitrate reduction, nitrate => ammonia (M00531)
* Dissimilatory nitrate reduction, nitrate => ammonia (M00530)
* Nitrogen fixation, nitrogen => ammonia (M00175)
* Complete nitrification, comammox, ammonia => nitrite => nitrate (M00804)
* Anammox, nitrite + ammonia => nitrogen (M00973)
* Nitrogen cycle (M01069)
